Pathway figure: Biochemical network modeled in this study
Paper: Sensing Positive versus Negative Reward Signals through Adenylyl Cyclase-Coupled GPCRs in Direct and Indirect Pathway Striatal Medium Spiny Neurons. Anu G. Nair, et al. J Neurosci. 2015 Oct 14;35(41):14017-14030. PMC4604235, Figure 1
Text mining of the figure suggests these Homo sapiens genes: PDE4B, PDE4A, PDE4C, PRKACB, PRKAR1B, PDE4D, AVPR2, PRKAR2B, PRKACG, PRKAR2A, PRKACA, PPP1R1B, ADCY5, CDK5, PRKAR1A

Caption: An overview of the biochemical network modeled in this study. A, The biochemical network for the D1+ MSN. B, The biochemical network for the D2+ MSN. The signaling core is similar, but the receptors coupled to the Gi (Gi/o) and Golf (Golf) proteins are different, and this opens up for alternative processing of changes in neurotransmitter signaling in the two neuron types.
